Pathway: phosphatidylethanolamine biosynthesis
Organism: Idiomarina loihiensis (strain ATCC BAA-735 / DSM 15497 / L2-TR)

Class: Phospholipid metabolism

Sub-pathway: phosphatidylethanolamine from CDP-diacylglycerol
Step 2 of 2: Phosphatidylserine decarboxylase proenzyme, gene psd (IL2302), UniProt Q5QVW0, EC 4.1.1.65
  a 1,2-diacyl-sn-glycero-3-phospho-L-serine + H(+) = a 1,2-diacyl-sn-glycero-3-phosphoethanolamine + CO2 [RHEA:20828]
  Cofactors: pyruvate
  Location: Cell membrane; Peripheral membrane protein
  Function: Catalyzes the formation of phosphatidylethanolamine (PtdEtn) from phosphatidylserine (PtdSer).
  Evidence for the pathway: by sequence model
